MNXR170319: reaction in the MetaNetX namespace

Reaction: a 5'-end (5'-triphosphoguanosine)-(purine-ribonucleoside) in mRNA (MNXM1090640) + diphosphate (MNXM11) = a 5'-end diphospho-(purine-ribonucleoside) in mRNA (MNXM1090781) + GTP (MNXM1103553)
Not balanced or not checked.
Compounds:
- a 5'-end (5'-triphosphoguanosine)-(purine-ribonucleoside) in mRNA (MNXM1090640; rheaG:13407)
- diphosphate (MNXM11; chebi:33019), HO7P2, charge -3, SMILES [H]OP(=O)([O-])OP(=O)([O-])[O-]
- a 5'-end diphospho-(purine-ribonucleoside) in mRNA (MNXM1090781; rheaG:13929)
- GTP (MNXM1103553; chebi:37565), C10H12N5O14P3, charge -4, SMILES NC1=NC2=C(N=CN2[C@@H]2O[C@H](COP(=O)([O-])OP(=O)([O-])OP(=O)([O-])[O-])[C@@H](O)[C@H]2O)C(=O)N1

The same reaction in each source database:
- Rhea 54592: a 5'-end diphospho-(purine-ribonucleoside) in mRNA + GTP + H(+) = a 5'-end (5'-triphosphoguanosine)-(purine-ribonucleoside) in mRNA + diphosphate
